WalKR two-component signal transduction system

Organism: Bacillus subtilis 168
Source: BsubCyc 2.6

Steps:
1. ATP [cytosol] + walK (BSU40400) product [cell envelope (sensu Gram-positive Bacteria)] => ADP [cytosol] + walK (BSU40400) product [cell envelope (sensu Gram-positive Bacteria)] (RXN8J2-18)
   no enzyme is linked to this step in the database
2. walK (BSU40400) product [cell envelope (sensu Gram-positive Bacteria)] + walR (BSU40410) product [cytosol] => walK (BSU40400) product [cell envelope (sensu Gram-positive Bacteria)] + walR (BSU40410) product [cytosol] (RXN8J2-19)
   no enzyme is linked to this step in the database

Genes (2): walK, walR

Identifier: PWY8J2-7
Pathway class: Signal transduction pathways
